Organism: Homo sapiens

Receptors in cell-cell communication lists:
- CHRM1 (Muscarinic acetylcholine receptor M1): listed by CellChatDB v2; Ach signalling; non-protein signaling; PMID 33674322, 25176177
- CHRM2 (Muscarinic acetylcholine receptor M2): listed by CellChatDB v2; Ach signalling; non-protein signaling; PMID 33674322, 25176177
- CHRM3 (Muscarinic acetylcholine receptor M3): listed by CellChatDB v2; Ach signalling; non-protein signaling; PMID 33674322, 25176177
- CHRM4 (Muscarinic acetylcholine receptor M4): listed by CellChatDB v2; Ach signalling; non-protein signaling; PMID 33674322, 25176177
- CHRM5 (Muscarinic acetylcholine receptor M5): listed by CellChatDB v2; Ach signalling; non-protein signaling; PMID 33674322, 25176177
- CHRNA1+CHRNB1+CHRND+CHRNE: listed by CellChatDB v2; Ach signalling; non-protein signaling; PMID 33674322
- CHRNA1+CHRNB1+CHRND+CHRNG: listed by CellChatDB v2; Ach signalling; non-protein signaling; PMID 33674322
- CHRNA4+CHRNB2: listed by CellChatDB v2; Ach signalling; non-protein signaling; PMID 33674322
- CHRNA7 (Neuronal acetylcholine receptor subunit alpha-7): listed by CellChatDB v2; Ach signalling; non-protein signaling; PMID 33674322

Ligand: SLC5A7+CHAT